Regulation of the apoptosome and caspase activity by IAPs
Regulation of Apoptosis by Inhibitors of Apoptosis (IAPs). Jean Berthelet, et al. Cells. 2013 Mar;2(1):163-187. PMC3972657, Figure 3

Regulation of the apoptosome and caspase activity by IAPs. The release of cytochrome-c from mitochondria which occurs during intrinsic pathway of apoptosis triggers an ATP-dependent conformational change and oligomerisation of the adaptor apoptotic protease activating factor 1 (Apaf-1) in a heptameric complex apoptosome. Apaf-1 then recruits Caspase-9 via its pro-domain through a homotypic CARD-CARD interaction. Caspase-9 is activated by homodimerisation and promotes the activating cleavage of effector caspase-3 leading to apoptosis. Caspase-9 undergoes autocatalytic processing and is then quickly disconnected from the apoptosome which is free to recruit a new pro-caspase-9. XIAP can control caspase activating pathway at several steps. First, XIAP is present in the apoptosome where it directly binds processed caspase-9 and inhibits its activity. The inhibition of caspase-9 by XIAP could stabilize the caspase-9 apoptosome complex and block the cycle of caspase-9 activation. Second, XIAP can directly bind and inhibit active effector caspase-3. XIAP can inhibit caspase activity by hindering substrate accessibility or hiding the protease catalytic residue, and/or by promoting ubiquitination or neddylation. Although unable to inhibit their activity, cIAP1 can bind to processed caspases and promote their ubiquitination. An IBM-dependent binding of IAP antagonists such as Smac/Diablo prevents XIAP-mediated caspase inhibition while cIAPs could interfere with neutralizing binding XIAP-Smac/Diablo.

Automatic matches of the figure's words to Homo sapiens gene names (unchecked): CASP6, CASP9, APAF1, CASP7, CASP14, CASP3, CASP10, CASP4, CASP5, CASP2, DIABLO, CASP8, CASP12, XIAP, CASP1
